Relations of Homo sapiens ACVR1B in INOH, through Pathway Commons
The pairs below are inferred automatically from reactions and complexes. Any citations are for those, not for the pair itself. Where INOH names a whole class, such as kinases, every member is listed, tested or not.

ACVR1B changes the state of AKT1 [PMID 13678960, 15996891, 16303314]; AKT2 [PMID 13678960, 15996891, 16303314]; AKT3 [PMID 13678960, 15996891, 16303314].
ACVR1B controls phosphorylation of AKT1 [PMID 15996891, 16303314]; AKT2 [PMID 15996891, 16303314]; AKT3 [PMID 15996891, 16303314].